A biochemical reaction

## Equation
(R)-Mevalonate + CoA + 2 NAD+ <=> (S)-3-Hydroxy-3-methylglutaryl-CoA + 2 NADH + 2 H+

## Compounds
NAD+ (C00003, C21H28N7O14P2)
NADH (C00004, C21H29N7O14P2)
CoA (C00010, C21H36N7O16P3S)
H+ (C00080, H)
(S)-3-Hydroxy-3-methylglutaryl-CoA (C00356, C27H44N7O20P3S)
(R)-Mevalonate (C00418, C6H12O4)

## Substrate-product pairs
NAD+ / NADH (RC00001)
CoA / (S)-3-Hydroxy-3-methylglutaryl-CoA (RC00004)
(S)-3-Hydroxy-3-methylglutaryl-CoA / (R)-Mevalonate (RC00644)

## Pathways
Terpenoid backbone biosynthesis (map00900)
Biosynthesis of secondary metabolites (map01110)

## Modules
C5 isoprenoid biosynthesis, mevalonate pathway, archaea (M00849)

Name of this reaction: (R)-mevalonate:NAD+ oxidoreductase (CoA-acetylating)
KEGG reaction R02081

## Enzymes
hydroxymethylglutaryl-CoA reductase (EC 1.1.1.88)

## Orthologs
hydroxymethylglutaryl-CoA reductase (mvaA, K00054)

## Cross-references
RHEA: 14836
